ODAM: innate immunity interactions
Curated in InnateDB. Organism: Homo sapiens.

IKBKG interacts with ODAM (physical association). protein array, PMID 20098747